Pathway: S-adenosyl-L-methionine biosynthesis
Organism: Elaeagnus umbellata (Autumn olive) (Elaeagnus crispa)

Class: Amino-acid biosynthesis

Sub-pathway: S-adenosyl-L-methionine from L-methionine
Step 1 of 1: S-adenosylmethionine synthase 1, gene SAMS1, UniProt Q9AT56, EC 2.5.1.6
  L-methionine + ATP + H2O = S-adenosyl-L-methionine + phosphate + diphosphate [RHEA:21080]
  Cofactors: Mn(2+), Mg(2+), Co(2+), K(+)
  Location: Cytoplasm
  Evidence for the pathway: by similarity
Step 1 of 1: S-adenosylmethionine synthase 2, gene SAMS2, UniProt Q9AT55, EC 2.5.1.6
  L-methionine + ATP + H2O = S-adenosyl-L-methionine + phosphate + diphosphate [RHEA:21080]
  Cofactors: Mn(2+), Mg(2+), Co(2+), K(+)
  Location: Cytoplasm
  Function: Catalyzes the formation of S-adenosylmethionine from methionine and ATP. The reaction comprises two steps that are both catalyzed by the same enzyme: formation of S-adenosylmethionine (AdoMet) and triphosphate, and subsequent hydrolysis of the triphosphate.
  Evidence for the pathway: by similarity
